Curated chemical-gene interactions, Comparative Toxicogenomics Database (part 1 of 7)
Organism: Homo sapiens

The compound affects the expression of mRNA:
- ABLIM3, ACKR3, ACSL1, ADAM9, ADGRG1, AGO2, AGT, ALCAM, ANGPTL2, AP1G1, ARHGAP29, ARID5B, ATP9A, AZIN1, BACH1, BAZ1A, BDNF, BHLHE40, BMP2K, BMP5, BMP7, BTF3, C2CD2, CA12, CAPN2, CASP7, CAV1, CCDC86, CCND1, CD44, CDH11, CDH2, CDK1, CEBPB, CERS6, CHRD, CLTB, COL11A1, COL3A1, COL6A3, CPE, CSTB, CYP26A1, DAXX, DDIT4, DDX21, DNMBP, DRD5, DUSP1, EDIL3, EFEMP1, EMC2, EMP1, ENC1, EPB41L2, EPHX1, F13A1, F2R, F3, FAP, FHL2, FLNB, FLNC, FLOT1, FLRT1, FMNL1, FN1, FOXC1, FOXO1, FST, FZD6, G0S2, G6PD, GALT, GAS1, GATA2, GBA1LP, GJA1, GLRB, GLUD2, GLYAT, GPC1, GRK5, H1-0, HAPLN1, HEG1, HNRNPU, HOMER2, HRK, HTR2A, HTR3A, ID1, IDH2, IER3, IFIT2, IGFBP4, IGFBP5, IL4R, IRS1, ISG20, ITM2B, ITPR3, IVL, KCNJ8, KCNN4, KIF5B, KIFBP, KLKB1, KLRC3, KLRC4, LAMA5, LAMC1, LCN2, LDLRAD4, LGALS3, LGR5, LMNB2, LPL, LRIG1, LRRFIP1, LTBP1, LTBP2, MAF, MAGEA8, MAN2B2, MAPK9, MARCKSL1, MDFIC, MMP9, MORF4L2, MRPL33, MYC, NAB1, NCF2, NCOA4, NEFH, NEK7, NFIL3, NFKBIA, NNMT, NPR2, NR1D2, OPTN, OSMR, PALLD, PCBP1, PDE4B, PF4V1, PLEC, PLSCR1 (PMID 14699072)
- PNP, PODXL, PPP1R12B, PPP1R2, PRDX3, PRPF40A, PTHLH, PTN, PTPN4, PTPRE, PTPRH, QKI, RAB31, RAB5A, RASA1, RASGRF1, RBPMS, RCOR1, RFK, RFTN1, RGS10, RGS13, RGS4, RHOBTB3, RHOQ, RYR1, SALL1, SCAF11, SDCBP, SEMA3C, SHB, SLC2A3, SMAD7, SNCA, SOSTDC1, SOX9, SPP1, STARD8, STK24, TACC1, TGFA, TGFB2, TGM2, THBS1, TM4SF1, TMEM158, TMOD1, TOB1, TP53I11, TPM1, TPST2, TPTEP1, TRIB2, TWF2, UBR5, UPF1, WDR1, ZFP36, ZMIZ1 (PMID 14699072)
- HLA-B, HLA-DRB1 (PMID 25811541)
- AR (PMID 27163517)
- ESR1 (PMID 20543978)
- PPARGC1B (PMID 30467747)

The compound results in increased expression of mRNA:
- APBA3, APEX2, ATP6V0A1, BARD1, BRPF1, COL11A2, CSPG4, DHFR, FICD, GPSM2, HIP1, HSPA13, KDM5A, KIF23, LEF1, MAP1A, MAP2K4, MYCBP, PARG, PRP4K, RPS15, RRP9, RUNX1, SPATA2, SYNGR4, TAF4, TFDP2, TFF2, TIE1, TNR, XRCC3 (PMID 15590111)
- ACAP2, ATF3, BCL6, CEBPB, CTBS, CXCL8, DAG1, DDIT3, DDX42, DUSP5, EIF5, GADD45A, GFPT1, IER3, IL6, KYNU, LARP6, NFKB1, PGGT1B, PLEKHM2, RCAN1, RND3, SLC3A2, SOD2, SPHK1, TOP1, WTAP (PMID 15604281)
- B2M, BST2, IFI27, IFI44L, IFI6, IFIT1, IFIT3, IFITM1, IFNA1, KCNJ1, LGALS3BP, MX1, OAS1, OAS3, RSAD2, SPP1, STAT1, THBS1, TRIM22, WARS1 (PMID 19155303)
- ATF7IP, CYLC2, DRD5, GAS6, GNB4, ITGB1, MR1, MST1, OSBPL7, RAB40C, SAFB, ST3GAL2, TAOK3 (PMID 19429434)
- ASAH1, DEPP1, FABP1, FNDC4, GDPD3, HPN, LSS, NR0B2, SERPINA3, WIPI1 (PMID 15342952)
- H19, KLRC1, NKD1, SLC4A8, SPATA13, TMEM121B (PMID 17962382)
- CCNE1, CDK2, E2F1, NCOA3 (PMID 20215421)
- FOXN3, MTMR2, POLR2J, STAB1 (PMID 15849065)
- AREG, DST, RUNX1T1 (PMID 16202921)
- ASNS, INHBE, NUPR1 (PMID 17175557)
- ATP5F1B, CYCS, ESRRA (PMID 20211987)
- ECE1, EDN1, EDNRA (PMID 19943105)
- FOS, NCOA1, SLC2A4 (PMID 19432593)
- BAX, CASP3 (PMID 31576639)
- BID, CASP8 (PMID 38779996)
- CTSD, SERPINA5 (PMID 15149724)
- IGFBP1, PPARGC1A (PMID 27089845)
- PGR, TFF1 (PMID 30467747)
- ABCC11 (PMID 18310281)
- AGR2 (PMID 20531310)
- CDH1 (PMID 32530119)
- CDKN1A (PMID 20696891)
- CXADR (PMID 18618240)
- CXCL12 (PMID 19748759)
- CYP3A4 (PMID 18839173)
- DMBT1 (PMID 15564322)
- EGFR (PMID 20005069)
- ESR1 (PMID 16010412)
- FOXP3 (PMID 20145137)
- ITPR1 (PMID 19426747)
- KLRC3 (PMID 17395694)
- NCOA2 (PMID 20332317)
- PIM1 (PMID 16298037)
- PTPRO (PMID 19095770)
- TIGAR (PMID 22041887)
- TMPRSS2 (PMID 32808185)
- TP53 (PMID 30153467)

The compound results in decreased expression of mRNA:
- APC2, CD6, CRYM, CTRL, CYP27B1, DHX38, DKK4, E2F1, GAL, GYPE, HCRTR2, HOMER2, HTR7, IL4, IVL, KCNA5, KRT86, LSS, MAPK11, MAT1A, MC2R, MLANA, NOVA1, PGC, POU6F1, PPP2CA, PRPS1L1, PTK2B, RGS9, RND2, SF3A2, STX18, UPK3A, WAS, WNT10B, ZBTB22 (PMID 15590111)
- CCL20, CSF3, CXCL3, CXCL8, DEPP1, FST, HMOX1, IL1B, IL24, IL6, NFKBIA, SERPINB2 (PMID 16298037)
- ADAM22, CBX3, L3MBTL1, MAP3K20, PLA2G7, RASEF, SEMA4B (PMID 19429434)
- BAX, CCNE1, ESR2, GPER1, MMP2, MMP9 (PMID 30153467)
- ACTR1B, CDK1, MCM7, PCLAF, STC2 (PMID 15604281)
- CALR, CCND1, FUS, IFI6, TFF3 (PMID 16202921)
- AIPL1, HMBS, MTHFR, NFIX (PMID 15849065)
- ANGPTL3, EHHADH, FOXA1 (PMID 27089845)
- CDH2, PPARGC1A, PPARGC1B (PMID 32530119)
- CDK2, CDK4, MDM2 (PMID 34821461)
- FASLG, GZMB, PRF1 (PMID 20145137)
- MYOD1, NCOR2, SLC2A4 (PMID 19432593)
- AP1S1, SERPINA3 (PMID 17175557)
- BCL2, ESR1 (PMID 20549698)
- MYC, PGR (PMID 18997820)
- SLC2A3, TAGLN (PMID 15342952)
- BIRC5 (PMID 19931998)
- CD36 (PMID 27358406)
- CXCL12 (PMID 19797619)
- CXCR4 (PMID 19019622)
- CYP19A1 (PMID 10704911)
- DEK (PMID 23071688)
- ESRRG (PMID 30467747)
- FOXM1 (PMID 20208560)
- H2AZ1 (PMID 20543978)
- PARP1 (PMID 38779996)
- SLC7A5 (PMID 19155303)
- TFF1 (PMID 15149724)
- TFF2 (PMID 20696891)

The compound results in increased expression of protein:
- CASP3, CYP1B1, CYP2A6, CYP2B6, CYP2D6, HSPA5, SULT2A1 (PMID 19812351)
- EEF1A1, HNRNPH1, HNRNPH2, MCM6, MYO5A, PSMA1, SFPQ (PMID 17098229)
- CCNE1, CDK2, E2F1, NCOA3 (PMID 20215421)
- ABCA1, ABCG1, LDLR (PMID 27358406)
- F8, F9, VWF (PMID 15850603)
- ALOX5, NOS2 (PMID 9742967)
- ESR1, MKI67 (PMID 12627041)
- ESR2, NCOA2 (PMID 16739346)
- MAP1LC3B, SQSTM1 (PMID 25301941)
- ABCB1 (PMID 15290871)
- AGR2 (PMID 20531310)
- CASP8 (PMID 17767197)
- CAV1 (PMID 19288272)
- CD36 (PMID 9717954)
- CDH1 (PMID 23921149)
- CDKN1A (PMID 20549698)
- CTSD (PMID 15149724)
- CXADR (PMID 18618240)
- CXCL12 (PMID 19748759)
- CYCS (PMID 32530119)
- EGFR (PMID 20005069)
- ESRRA (PMID 20211987)
- FASLG (PMID 12721755)
- MAPT (PMID 20579400)
- MBP (PMID 14645110)
- PGR (PMID 16002280)
- PLG (PMID 8200368)
- SERPINA7 (PMID 3207604)
- SHBG (PMID 14692654)
- TGFB1 (PMID 20145137)
- TP53 (PMID 16450001)

The compound results in decreased expression of protein:
- GLUD1, HNRNPAB, HNRNPH3, HSP27, NANS, PPIA (PMID 17098229)
- CXCL8, IL1B, IL6, TNF (PMID 17516992)
- AR, ESR1, TFF1 (PMID 27163517)
- B3GALT5, POU5F1 (PMID 22906706)
- BCL2, TOP2A (PMID 10785588)
- CTNNB1, SNAI1 (PMID 23921149)
- FSHB, LHB (PMID 9208491)
- GZMB, PRF1 (PMID 20145137)
- LIPC, LPL (PMID 3108557)
- PROC, SERPINE1 (PMID 15850603)
- TNFRSF10C, TNFRSF10D (PMID 17767197)
- APCS (PMID 11156862)
- BIRC5 (PMID 19931998)
- CCND1 (PMID 20215421)
- CD36 (PMID 27358406)
- CXCR4 (PMID 19019622)
- DEK (PMID 23071688)
- ESR2 (PMID 16202921)
- FOXM1 (PMID 20208560)
- GPER1 (PMID 30153467)
- IGF1 (PMID 20332317)
- MGMT (PMID 17597106)
- MKI67 (PMID 15767642)
- MYC (PMID 17186241)
- NOS2 (PMID 20225760)
- P4HB (PMID 38779996)
- PGR (PMID 20179196)
- PROS1 (PMID 12492585)
- SERPINC1 (PMID 14692654)
- SERPINF2 (PMID 8200368)

The compound results in decreased activity of protein:
- CYP1B1, CYP3A4, CYP3A5 (PMID 12419016)
- CXCL8, IL6 (PMID 19401270)
- ABCB11 (PMID 12739759)
- ABCB4 (PMID 28437613)
- AR (PMID 15316697)
- CAT (PMID 38779996)
- CDK2 (PMID 15611077)
- CYP1A1 (PMID 34181028)
- CYP2C8 (PMID 15601807)
- ESR1 (PMID 20208560)
- KCNA3 (PMID 17638537)
- KCNH2 (PMID 21362439)
- MGMT (PMID 17597106)
- MTOR (PMID 19931998)
- SLC2A1 (PMID 14642735)
- SLCO1B3 (PMID 39023798)

The compound results in increased phosphorylation of protein:
- ATF2, JUN (PMID 14645110)
- ERBB2, NCOA3 (PMID 17157789)
- MAPK1, MAPK3 (PMID 27358406)
- SMAD2, SMAD3 (PMID 17098229)
- BAD (PMID 17186241)
- ESR1 (PMID 20103631)
- FADD (PMID 16450001)
- MAPK12 (PMID 22399296)

The compound results in increased activity of protein:
- MAPK14, MAPK3, MAPK8 (PMID 14645110)
- AKT1 (PMID 20372086)
- CASP3 (PMID 12810152)
- CASP9 (PMID 14990993)
- CDKN1B (PMID 15665275)
- CYP3A4 (PMID 29285606)
- ESR1 (PMID 15103026)
- NOA1 (PMID 17283165)
- NR1I2 (PMID 20041327)

The compound metabolite results in increased activity of protein:
- CYP1A2, CYP2B6, CYP2C19, CYP2C8, CYP2C9, CYP3A4 (PMID 29285606)

The compound metabolite results in increased expression of mRNA:
- ABCG2, CYP1A1, CYP3A4, SLC10A1, SLC22A7 (PMID 29285606)

The compound results in decreased phosphorylation of protein:
- MAPK1, MAPK3 (PMID 17011908)
- AKT1 (PMID 20549698)
- RB1 (PMID 14645110)
- RPS6KB1 (PMID 19931998)

The compound binds to protein:
- AR (PMID 14751673)
- ESR1 (PMID 11162928)
- ESR2 (PMID 11518614)
- ESRRG (PMID 11447273)
- SHBG (PMID 25349334)

The compound analog results in increased phosphorylation of protein:
- AKT1, MAPK1, MAPK3, NR5A1 (PMID 19549922)

The compound analog results in increased activity of protein:
- CASP3, CASP9 (PMID 14990993)
- GPER1, NR5A1 (PMID 19549922)

The compound affects the localization of protein:
- CYCS (PMID 16924424)
- FOXO3 (PMID 26470790)
- PRKCE (PMID 9714066)

The compound affects the expression of protein:
- F2 (PMID 8200368)
- PROS1 (PMID 15850603)
- SARNP (PMID 17098229)

The compound results in decreased secretion of protein:
- IGF2 (PMID 16037384)
- PRL (PMID 15950373)
- TGFB1 (PMID 8653321)

The compound results in increased secretion of protein:
- LHB (PMID 3299987)
- PTHLH (PMID 9790998)
- TGFB1 (PMID 17098229)

The compound results in increased cleavage of protein:
- CASP9 (PMID 17767197)
- PARP1 (PMID 14645110)

The compound results in increased expression of mRNA alternative form:
- CXADR (PMID 18618240)
- DNMT3B (PMID 19019622)

The compound results in increased expression of protein alternative form:
- CXADR (PMID 18618240)
- DNMT3B (PMID 19019622)

The compound analog results in increased expression of mRNA:
- CYP19A1 (PMID 19549922)
- SERPINB9 (PMID 10681578)

The compound affects the activity of protein:
- EGF (PMID 19395996)
- ESR1 (PMID 19339991)

The compound metabolite binds to protein:
- ESR1, ESR2 (PMID 15135306)

The compound results in decreased expression of mRNA alternative form:
- ESR1 (PMID 30153467)
- TERT (PMID 19501078)

The compound results in decreased methylation of promoter:
- CXCL12 (PMID 19748759)

The compound results in increased methylation of promoter:
- CXCR4 (PMID 19019622)

The compound affects the methylation of promoter:
- ESR1 (PMID 20473856)

The compound results in decreased expression of protein alternative form:
- ESR1 (PMID 30153467)

The compound results in increased stability of protein:
- ESR1 (PMID 19477949)

The compound affects the phosphorylation of protein:
- GSK3B (PMID 34463000)

The compound affects the secretion of protein:
- LHB (PMID 3280599)

The compound results in increased degradation of protein:
- MGMT (PMID 17597106)

The compound analog results in decreased expression of protein:
- PGR (PMID 2079700)

Interactions in context:
- [Celecoxib results in decreased expression of ABCB1] which results in increased susceptibility to the compound (PMID 19562670)
- NR1I2 protein promotes the reaction [the compound results in increased expression of ABCB1 protein] (PMID 20041327)
- the compound inhibits the reaction [Estradiol results in decreased expression of ABCB1 protein] (PMID 16925584)
- [the compound results in increased activity of NR1I2 protein] which results in increased expression of ABCB1 mRNA (PMID 20041327)
- [the compound co-treated with ESR2 protein] results in decreased expression of ABCC1 mRNA (PMID 19059307)
- the compound inhibits the reaction [Estradiol results in decreased expression of ABCC11 mRNA] (PMID 18310281)
- ABCC2 gene affects the susceptibility to the compound (PMID 20124171)
- the compound inhibits the reaction [Estradiol results in decreased expression of ABCG2] (PMID 15695404)
- ABL1 protein results in decreased susceptibility to the compound (PMID 20234815)
- [the compound co-treated with ESR2 protein] results in decreased expression of ACKR3 mRNA (PMID 19059307)
- [the compound co-treated with ESR2 protein] results in decreased expression of ACSL1 mRNA (PMID 19059307)
- [the compound co-treated with ESR2 protein] results in increased expression of ADAM19 mRNA (PMID 19059307)
- [the compound co-treated with ESR2 protein] results in increased expression of ADORA2B mRNA (PMID 19059307)
- [the compound co-treated with ESR2 protein] results in decreased expression of AGO2 mRNA (PMID 19059307)
- AGR2 protein affects the susceptibility to the compound (PMID 20525379)
- AGR2 protein results in decreased susceptibility to the compound (PMID 20531310)
- the compound promotes the reaction [ESR1 protein binds to AGR2 promoter] (PMID 20531310)
- the compound promotes the reaction [[ESR1 protein binds to AGR2 promoter] which results in increased expression of AGR2 mRNA] (PMID 20531310, 20531310)
- the compound inhibits the reaction [Estradiol promotes the reaction [ESR1 protein binds to AICDA promoter]] (PMID 19139166)
- [the compound co-treated with ESR2 protein] results in decreased expression of AKAP1 mRNA (PMID 19059307)
- AKT1 protein inhibits the reaction [the compound analog results in increased activity of CASP3 protein] (PMID 14990993)
- AKT1 protein inhibits the reaction [the compound analog results in increased activity of CASP9 protein] (PMID 14990993)
- AKT1 protein inhibits the reaction [the compound results in increased activity of CASP3 protein] (PMID 14990993)
- AKT1 protein inhibits the reaction [the compound results in increased activity of CASP9 protein] (PMID 14990993)
- the compound promotes the reaction [2-(4-morpholinyl)-8-phenyl-4H-1-benzopyran-4-one results in decreased phosphorylation of AKT1 protein] (PMID 22046442)
- [the compound results in increased activity of AKT1 protein] which results in increased activity of MYC protein (PMID 20372086)
- [the compound results in increased activity of AKT1 protein] which results in increased activity of RPS6KB1 protein (PMID 20372086)
- TP53 protein inhibits the reaction [the compound results in decreased phosphorylation of AKT1 protein] (PMID 20549698)
- [the compound results in increased expression of ALOX5 protein] which results in increased abundance of Leukotriene B4 (PMID 9742967)
- [the compound co-treated with ESR2 protein] results in increased expression of AMIGO2 mRNA (PMID 19059307)
- [the compound co-treated with ESR2 protein] results in increased expression of ANKRD1 mRNA (PMID 19059307)
- [the compound co-treated with ESR1 protein] results in decreased expression of ANKRD28 mRNA (PMID 19059307)
- the compound inhibits the reaction [Estradiol results in decreased expression of APOD protein] (PMID 27163517)
- APOE gene polymorphism affects the susceptibility to the compound (PMID 19103187)
- AR mRNA results in decreased susceptibility to the compound (PMID 19533338)
- [the compound co-treated with Estradiol] results in decreased expression of AR protein (PMID 27163517)
- [the compound co-treated with ESR2 protein] results in increased expression of AREG mRNA (PMID 19059307)
- the compound inhibits the reaction [Estradiol results in increased expression of AREG mRNA] (PMID 24758408)
- [the compound co-treated with ESR2 protein] results in decreased expression of ARL4C mRNA (PMID 19059307)
- ARTN protein inhibits the reaction [the compound inhibits the reaction [Estradiol results in increased expression of BCL2 protein]] (PMID 20305694)
- ARTN protein results in decreased susceptibility to the compound (PMID 20305694)
- the compound inhibits the reaction [[Estradiol co-treated with EGF protein] results in increased expression of ARTN mRNA] (PMID 24758408)
- the compound inhibits the reaction [Estradiol results in increased expression of ARTN mRNA] (PMID 20305694)
- YC137 inhibits the reaction [ARTN protein inhibits the reaction [the compound inhibits the reaction [Estradiol results in increased expression of BCL2 protein]]] (PMID 20305694)
- [the compound co-treated with ESR2 protein] results in decreased expression of ASB13 mRNA (PMID 19059307)
- alpha-Tocopherol inhibits the reaction [the compound results in increased phosphorylation of ATF2 protein] (PMID 14645110)
- [the compound co-treated with ESR2 protein] results in increased expression of ATF3 mRNA (PMID 19059307)
- BAG1 protein affects the susceptibility to the compound (PMID 19066611)
- naringenin inhibits the reaction [the compound results in decreased expression of BAX mRNA] (PMID 30153467)
- [the compound co-treated with AG 1879] affects the localization of BAX protein (PMID 17186241)
- [the compound co-treated with TNFSF10 protein] results in increased expression of BAX protein (PMID 17767197)
- the compound promotes the reaction [Doxorubicin results in decreased expression of BAX mRNA] (PMID 19757172)
- the compound promotes the reaction [Mitomycin results in decreased expression of BAX mRNA] (PMID 19757172)
- the compound promotes the reaction [naringenin results in decreased expression of BAX mRNA] (PMID 30153467)
- the compound promotes the reaction [Vindesine results in decreased expression of BAX mRNA] (PMID 19757172)
- BCAR1 protein results in decreased susceptibility to the compound (PMID 19330798)
- the compound promotes the reaction [BCAR1 protein mutant form results in decreased expression of BCL2 protein] (PMID 19330798)
- BCAR3 protein affects the susceptibility to the compound (PMID 19075277)
- BCAR4 mRNA results in decreased susceptibility to the compound (PMID 20859285)
- BCAR4 protein results in decreased susceptibility to the compound (PMID 21506106)
- [2-(4-morpholinyl)-8-phenyl-4H-1-benzopyran-4-one co-treated with the compound] results in decreased expression of BCL2 mRNA (PMID 22046442)
- [2-(4-morpholinyl)-8-phenyl-4H-1-benzopyran-4-one co-treated with the compound] results in decreased expression of BCL2 protein (PMID 22046442)
- naringenin promotes the reaction [the compound results in decreased expression of BCL2 mRNA] (PMID 30153467)
- [[parthenolide results in decreased activity of RELA protein] which results in decreased expression of BCL2 protein] which results in increased susceptibility to the compound (PMID 20154269)
- RELA protein inhibits the reaction [the compound results in decreased expression of BCL2 protein] (PMID 20154269)
- [the compound co-treated with AG 1879] results in increased expression of BCL2 protein (PMID 17186241)
- [the compound co-treated with TNFSF10 protein] results in decreased expression of BCL2 protein (PMID 17767197)
- the compound inhibits the reaction [Estradiol results in increased expression of BCL2 mRNA] (PMID 16051634)
- the compound inhibits the reaction [Estradiol results in increased expression of BCL2 protein] (PMID 20305694)
- the compound inhibits the reaction [Glucose inhibits the reaction [[KCNMA1 protein binds to KCNMB1 protein] which results in decreased expression of BCL2 protein]] (PMID 21413024)
- the compound promotes the reaction [Doxorubicin results in increased expression of BCL2 mRNA] (PMID 19757172)
- the compound promotes the reaction [Mitomycin results in increased expression of BCL2 mRNA] (PMID 19757172)
- the compound promotes the reaction [Vindesine results in increased expression of BCL2 mRNA] (PMID 19757172)
- TP53 protein promotes the reaction [the compound results in decreased expression of BCL2 mRNA] (PMID 20549698)
- [2-(4-morpholinyl)-8-phenyl-4H-1-benzopyran-4-one co-treated with the compound] results in decreased expression of BCL2L1 mRNA (PMID 22046442)
- [2-(4-morpholinyl)-8-phenyl-4H-1-benzopyran-4-one co-treated with the compound] results in decreased expression of BCL2L1 protein (PMID 22046442)
- the compound promotes the reaction [methylselenic acid results in increased cleavage of BCL2L11 protein] (PMID 18790785)
- [the compound co-treated with ESR1 protein] results in increased expression of BGLAP mRNA (PMID 19347870)
- [the compound co-treated with TNFSF10 protein] results in increased cleavage of BID protein (PMID 17767197)
- ESR2 protein promotes the reaction [the compound results in increased expression of BIK protein] (PMID 17638070)
- [the compound co-treated with ESR2 protein] results in increased expression of BIRC3 mRNA (PMID 19059307)
- [2-(4-morpholinyl)-8-phenyl-4H-1-benzopyran-4-one co-treated with the compound] results in decreased expression of BIRC5 mRNA (PMID 22046442)
- [2-(4-morpholinyl)-8-phenyl-4H-1-benzopyran-4-one co-treated with the compound] results in decreased expression of BIRC5 protein (PMID 22046442)
- BIRC5 protein results in decreased susceptibility to the compound (PMID 18815881)
- BIRC5 results in decreased susceptibility to the compound (PMID 18815881)
- Sirolimus promotes the reaction [the compound results in decreased expression of BIRC5 protein] (PMID 19931998)
- the compound inhibits the reaction [Resveratrol promotes the reaction [ESR1 protein binds to BMP2 promoter]] (PMID 17513867)
- BRCA1 affects the activity of the compound (PMID 15750629)
- BRCA1 protein affects the reaction [the compound promotes the reaction [ESR1 protein binds to NCOA3 protein]] (PMID 18997820)
- BRCA1 protein affects the reaction [the compound promotes the reaction [ESR1 protein binds to NCOR2 protein]] (PMID 18997820)
- BRCA1 protein affects the reaction [the compound promotes the reaction [ESR1 protein binds to PHB2 protein]] (PMID 18997820)
- BRCA1 protein affects the reaction [the compound promotes the reaction [NCOR2 protein binds to CCND1 promoter]] (PMID 18997820)
- BRCA1 protein affects the reaction [the compound results in decreased expression of CCND1 mRNA] (PMID 18997820)
- BRCA1 protein affects the reaction [the compound results in decreased expression of MYC mRNA] (PMID 18997820)
- BRCA1 protein affects the reaction [the compound results in decreased expression of PGR mRNA] (PMID 18997820)
- BRCA1 protein results in increased susceptibility to the compound (PMID 18997820)
- sodium arsenite inhibits the reaction [[the compound co-treated with Estradiol] results in increased expression of BRCA1 protein] (PMID 30664189)
- [the compound co-treated with Estradiol] results in increased expression of BRCA1 protein (PMID 30664189)
- [the compound co-treated with ESR1 protein] results in increased expression of BSP mRNA (PMID 19347870)
- [the compound co-treated with ESR2 protein] results in decreased expression of C14ORF132 mRNA (PMID 19059307)
- [the compound co-treated with ESR2 protein] results in decreased expression of C2CD2 mRNA (PMID 19059307)
- [the compound co-treated with ESR1 protein] results in increased expression of CA12 mRNA (PMID 19059307)
- [the compound co-treated with ESR2 protein] results in decreased expression of CA12 mRNA (PMID 19059307)
- [the compound co-treated with ESR2 protein] results in decreased expression of CALM1 mRNA (PMID 19059307)
- ESR1 protein affects the reaction [the compound results in decreased expression of CAP2 mRNA] (PMID 14699072)
- [CARM1 protein binds to ESR1 protein] which affects the susceptibility to the compound (PMID 20360387)
- CARM1 protein promotes the reaction [the compound results in increased activity of ESR1 protein] (PMID 20360387)
- [the compound co-treated with ESR2 protein] results in decreased expression of CASKIN2 mRNA (PMID 19059307)
- [the compound co-treated with Quercetin] affects the activity of CASP3 protein (PMID 32530119)
- [the compound co-treated with ESR2 protein] results in decreased expression of CASP7 mRNA (PMID 19059307)
- the compound promotes the reaction [methylselenic acid results in increased cleavage of CASP7 protein] (PMID 18790785)
- [methylselenic acid co-treated with the compound] results in increased cleavage of CASP8 protein (PMID 18790785)
- [[methylselenic acid co-treated with the compound] results in increased cleavage of CASP9 protein] which results in increased cleavage of CASP8 protein (PMID 18790785)
- [[parthenolide results in decreased activity of RELA protein] which results in increased activity of CASP8 protein] which results in increased susceptibility to the compound (PMID 20154269)
- [the compound co-treated with TNFSF10 protein] results in decreased expression of CASP8 protein modified form (PMID 17767197)
- [methylselenic acid co-treated with the compound] results in increased cleavage of CASP9 protein (PMID 18790785)
- [the compound co-treated with Quercetin] affects the activity of CASP9 protein (PMID 32530119)
- [the compound co-treated with TNFSF10 protein] results in increased cleavage of CASP9 protein (PMID 17767197)
- [the compound co-treated with ESR2 protein] results in increased expression of CCL2 mRNA (PMID 19059307)
- [the compound co-treated with ESR2 protein] results in increased expression of CCL20 mRNA (PMID 19059307)
- [the compound co-treated with ESR1 protein] results in decreased expression of CCN3 mRNA (PMID 19059307)
- [Estradiol co-treated with the compound] results in decreased expression of CCNA2 mRNA (PMID 19434490)
- bisphenol A inhibits the reaction [the compound results in decreased expression of CCND1 mRNA] (PMID 30467747)
- CXCL12 protein promotes the reaction [the compound promotes the reaction [ESR2 protein binds to CCND1 promoter]] (PMID 19584281)
- [selenomethylselenocysteine co-treated with the compound] results in decreased expression of CCND1 protein (PMID 18855134)
- the compound affects the reaction [Quercetin affects the expression of CCND1 mRNA] (PMID 32530119)
- [the compound co-treated with ESR2 protein] results in decreased expression of CCND1 mRNA (PMID 19059307)
- [the compound co-treated with naringenin] results in decreased expression of CCND1 mRNA (PMID 30153467)
- [the compound co-treated with tipifarnib] results in decreased expression of CCND1 protein (PMID 17876043)
- the compound inhibits the reaction [[Estradiol co-treated with EGF protein] results in increased expression of CCND1 mRNA] (PMID 24758408)
- the compound inhibits the reaction [Estradiol results in increased expression of CCND1 mRNA] (PMID 24758408)
- the compound inhibits the reaction [Estradiol results in increased expression of CCND1 protein] (PMID 20208560)
- the compound inhibits the reaction [FGF2 protein results in increased expression of CCND1 protein] (PMID 20179196)
- the compound inhibits the reaction [TNF protein results in increased expression of CCND1 protein] (PMID 15489888)
- the compound promotes the reaction [AG 1879 results in decreased expression of CCND1 protein] (PMID 17186241)
- the compound promotes the reaction [ESR2 protein binds to CCND1 promoter] (PMID 19584281)
- the compound promotes the reaction [NCOR2 protein binds to CCND1 promoter] (PMID 18997820)
- CCNE1 protein affects the susceptibility to the compound (PMID 19148479)
- the compound affects the reaction [Quercetin affects the expression of CCNE1 mRNA] (PMID 32530119)
- [the compound co-treated with FTI 277] promotes the reaction [CDKN1A protein binds to [CCNE1 protein binds to CDK2 protein]] (PMID 12866041)
- [the compound co-treated with FTI 277] promotes the reaction [CDKN1B protein binds to [CCNE1 protein binds to CDK2 protein]] (PMID 12866041)
- [the compound co-treated with FTI 277] results in decreased activity of [CCNE1 protein binds to CDK2 protein] (PMID 12866041)
- [the compound co-treated with naringenin] results in decreased expression of CCNE1 mRNA (PMID 30153467)
- [the compound co-treated with Oleic Acid] results in increased expression of CD36 mRNA (PMID 38191086)
- the compound inhibits the reaction [2-(2-amino-3-methoxyphenyl)-4H-1-benzopyran-4-one results in increased expression of CD36 mRNA] (PMID 27358406)
- the compound inhibits the reaction [PPARG protein binds to CD36 promoter] (PMID 27358406)
- the compound inhibits the reaction [PPARG protein results in increased expression of CD36 mRNA] (PMID 27358406)
- the compound inhibits the reaction [Rosiglitazone results in increased expression of CD36 mRNA] (PMID 27358406)
- the compound inhibits the reaction [Rosiglitazone results in increased expression of CD36 protein] (PMID 27358406)
- the compound inhibits the reaction [Troglitazone results in increased expression of CD36 protein] (PMID 27358406)
- the compound inhibits the reaction [U 0126 results in increased expression of CD36 mRNA] (PMID 27358406)
- the compound inhibits the reaction [U 0126 results in increased expression of CD36 protein] (PMID 27358406)
- U 0126 inhibits the reaction [the compound results in decreased expression of CD36 mRNA] (PMID 27358406)
- U 0126 inhibits the reaction [the compound results in decreased expression of CD36 protein] (PMID 27358406)
- the compound inhibits the reaction [Estradiol results in increased expression of CDC25A mRNA] (PMID 24758408)
- the compound inhibits the reaction [Estradiol results in increased expression of CDC25B protein] (PMID 20208560)
- the compound inhibits the reaction [[Estradiol co-treated with EGF protein] results in increased expression of CDC6 mRNA] (PMID 24758408)
- the compound inhibits the reaction [Estradiol results in increased expression of CDC6 mRNA] (PMID 24758408)
- 3,4',5-trimethoxystilbene promotes the reaction [the compound results in increased expression of CDH1 protein] (PMID 23921149)

Compound: Tamoxifen (MeSH D013629)
